Type: protein
Organism: Homo sapiens

Targets:
1. [this protein] down-regulates Neurogenesis (phenotype) (indirect). PMID 27117401
2. [this protein] down-regulates the activity of ATM by binding; acting in Shelterin complex. PMID 18680434
3. [this protein] is a component of Shelterin complex (complex). PMID 15383534

Regulator: TERF2
Identifier: Q15554
Protein name: Telomeric repeat-binding factor 2